Increase, GABA leads to Activate, GABA-A receptor
Key event relationship 1462, AOP-Wiki
Upstream event: Increase, GABA
Downstream event: Activate, GABA-A receptor

Part of:
- Molecular events lead to epilepsy (AOP 215)